Pathway: selenocysteinyl-tRNA(Sec) biosynthesis
Organism: Shewanella woodyi (strain ATCC 51908 / MS32)

Class: Aminoacyl-tRNA biosynthesis

Sub-pathway: L-seryl-tRNA(Sec) from L-serine and tRNA(Sec)
Step 1 of 1: Serine--tRNA ligase, gene serS (Swoo_2479), UniProt B1KG49, EC 6.1.1.11
  tRNA(Ser) + L-serine + ATP = L-seryl-tRNA(Ser) + AMP + diphosphate + H(+) [RHEA:12292]
  tRNA(Sec) + L-serine + ATP = L-seryl-tRNA(Sec) + AMP + diphosphate + H(+) [RHEA:42580]
  Location: Cytoplasm
  Function: Catalyzes the attachment of serine to tRNA(Ser). Is also able to aminoacylate tRNA(Sec) with serine, to form the misacylated tRNA L-seryl-tRNA(Sec), which will be further converted into selenocysteinyl-tRNA(Sec).
  Evidence for the pathway: by sequence model
